A compound

Properties:
Formula: C8H9NO3
Exact mass: 167.0582
Mol weight: 167.16

Reactions:
4-Hydroxyphenylglyoxylate + L-Tyrosine <=> this compound + 3-(4-Hydroxyphenyl)pyruvate (R06626, EC 2.6.1.103)
5 ATP + 3 this compound + L-Arginine + L-Serine + H2O <=> 5 AMP + 5 Diphosphate + Nocardicin G + L-4-Hydroxyphenylglycyl-L-arginine (R10880)

Pathways:
Monobactam biosynthesis (map00261)
Biosynthesis of vancomycin group antibiotics (map01055)
Metabolic pathways (map01100)
Biosynthesis of secondary metabolites (map01110)

Modules:
Nocardicin A biosynthesis, L-pHPG + arginine + serine => nocardicin A (M00736)

This compound is L-4-Hydroxyphenylglycine.
KEGG compound C12323

Comment:
Same as: D05292

Cross-references:
CAS: 32462-30-9
PubChem: 582713
ChEBI: 31755
PDB-CCD: D4P[PDBj]
NIKKAJI: J17.730J
